Curated chemical-gene interactions, Comparative Toxicogenomics Database
Organism: Homo sapiens

The compound results in decreased activity of protein:
- ABCB11 (PMID 24014644)
- ABCB4 (PMID 28437613)

Interactions in context:
- the compound inhibits the reaction [ABCB11 protein results in increased transport of Taurocholic Acid] (PMID 24014644)

Effects on cell and tissue processes:
- the compound affects carnitine transmembrane transport, in Placenta, Cell Line, Tumor (PMID 30735677)
- the compound affects carnitine transmembrane transport, in Placenta, Microvilli, Cell Membrane (PMID 30735677)
- [the compound affects carnitine transmembrane transport] which results in decreased import of Carnitine, in Placenta, Cell Line, Tumor (PMID 30735677)
- [the compound affects carnitine transmembrane transport] which results in decreased import of Carnitine, in Placenta, Microvilli, Cell Membrane (PMID 30735677)

Compound: tipranavir (MeSH C107201)
